RHEA:52632: [amino-group carrier protein]-L-glutamate 6-kinase

Enzyme classification: EC 2.7.2.19, [amino-group carrier protein]-L-glutamate 6-kinase
Equation: [amino-group carrier protein]-C-terminal-gamma-(L-glutamyl)-L-glutamate + ATP = [amino-group carrier protein]-C-terminal-gamma-(5-phospho-L-glutamyl)-L-glutamate + ADP
Left side:
- [amino-group carrier protein]-C-terminal-gamma-(L-glutamyl)-L-glutamate: GENERIC:13311; reactive part C-terminal-gamma-(L-glutamyl)-L-glutamyl group (CHEBI:136714)
- ATP [ATP(4−)]: CHEBI:30616; formula C10H12N5O13P3, charge -4; SMILES Nc1ncnc2c1ncn2[C@@H]1O[C@H](COP(=O)([O-])OP(=O)([O-])OP(=O)([O-])[O-])[C@@H](O)[C@H]1O
Right side:
- [amino-group carrier protein]-C-terminal-gamma-(5-phospho-L-glutamyl)-L-glutamate: GENERIC:13313; reactive part C-terminal-gamma-(5-phospho-L-glutamyl )-L-glutamate group (CHEBI:136717)
- ADP [ADP(3−)]: CHEBI:456216; formula C10H12N5O10P2, charge -3; SMILES Nc1ncnc2c1ncn2[C@@H]1O[C@H](COP(=O)([O-])OP(=O)([O-])[O-])[C@@H](O)[C@H]1O
Reaction SMILES (left to right): *N[C@@H](CCC(=O)N[C@@H](CCC(=O)[O-])C(=O)[O-])C(=O)[O-].NC1=NC=NC2=C1N=CN2[C@@H]1O[C@H](COP(=O)([O-])OP(=O)([O-])OP(=O)([O-])[O-])[C@@H](O)[C@H]1O>>*N[C@@H](CCC(=O)N[C@@H](CCC(=O)OP(=O)([O-])[O-])C(=O)[O-])C(=O)[O-].NC1=NC=NC2=C1N=CN2[C@@H]1O[C@H](COP(=O)([O-])OP(=O)([O-])[O-])[C@@H](O)[C@H]1O
Status: approved, chemically balanced.
Cross-references: MetaCyc RXN-15005; KEGG R10930

Enzymes curated in Swiss-Prot (23 proteins, 23 organisms):
- Sulfolobus acidocaldarius (strain ATCC 33909 / DSM 639 / JCM 8929 / NBRC 15157 / NCIMB 11770): lysZ, [LysW]-aminoadipate/[LysW]-glutamate kinase (Q4JAQ2; experimental; PMID:23434852)
- Aeropyrum pernix (strain ATCC 700893 / DSM 11879 / JCM 9820 / NBRC 100138 / K1): lysZ, Putative [LysW]-aminoadipate/[LysW]-glutamate kinase (Q9YBY9; by sequence model)
- Caldivirga maquilingensis (strain ATCC 700844 / DSM 13496 / JCM 10307 / IC-167): lysZ, Putative [LysW]-aminoadipate/[LysW]-glutamate kinase (A8M8Q8; by sequence model)
- Cenarchaeum symbiosum (strain A): lysZ, Putative [LysW]-aminoadipate/[LysW]-glutamate kinase (A0RWW1; by sequence model)
- Ignicoccus hospitalis (strain KIN4/I / DSM 18386 / JCM 14125): lysZ, Putative [LysW]-aminoadipate/[LysW]-glutamate kinase (A8AA51; by sequence model)
- Metallosphaera sedula (strain ATCC 51363 / DSM 5348 / JCM 9185 / NBRC 15509 / TH2): lysZ, [LysW]-aminoadipate/[LysW]-glutamate kinase (A4YD40; by sequence model)
- Nitrosopumilus maritimus (strain SCM1): lysZ, Putative [LysW]-aminoadipate/[LysW]-glutamate kinase (A9A1K7; by sequence model)
- Pyrobaculum aerophilum (strain ATCC 51768 / DSM 7523 / JCM 9630 / CIP 104966 / NBRC 100827 / IM2): lysZ, Putative [LysW]-aminoadipate/[LysW]-glutamate kinase (Q8ZU99; by sequence model)
- Pyrobaculum arsenaticum (strain DSM 13514 / JCM 11321 / PZ6): lysZ, Putative [LysW]-aminoadipate/[LysW]-glutamate kinase (A4WJI0; by sequence model)
- Pyrobaculum calidifontis (strain DSM 21063 / JCM 11548 / VA1): lysZ, Putative [LysW]-aminoadipate/[LysW]-glutamate kinase (A3MT40; by sequence model)
- Pyrobaculum islandicum (strain DSM 4184 / JCM 9189 / GEO3): lysZ, Putative [LysW]-aminoadipate/[LysW]-glutamate kinase (A1RR74; by sequence model)
- Pyrobaculum neutrophilum (strain DSM 2338 / JCM 9278 / NBRC 100436 / V24Sta) (Thermoproteus neutrophilus): lysZ, Putative [LysW]-aminoadipate/[LysW]-glutamate kinase (B1YB53; by sequence model)
- Pyrococcus abyssi (strain GE5 / Orsay): lysZ, Putative [LysW]-aminoadipate/[LysW]-glutamate kinase (Q9V1I5; by sequence model)
- Pyrococcus furiosus (strain ATCC 43587 / DSM 3638 / JCM 8422 / Vc1): lysZ, Putative [LysW]-aminoadipate/[LysW]-glutamate kinase (Q8U0B5; by sequence model)
- Pyrococcus horikoshii (strain ATCC 700860 / DSM 12428 / JCM 9974 / NBRC 100139 / OT-3): lysZ, Putative [LysW]-aminoadipate/[LysW]-glutamate kinase (O59398; by sequence model)
- Saccharolobus islandicus (strain L.S.2.15 / Lassen #1) (Sulfolobus islandicus): lysZ, [LysW]-aminoadipate/[LysW]-glutamate kinase (C3MJ49; by sequence model)
- Saccharolobus islandicus (strain M.14.25 / Kamchatka #1) (Sulfolobus islandicus): lysZ, [LysW]-aminoadipate/[LysW]-glutamate kinase (C3MYU1; by sequence model)
- Saccharolobus islandicus (strain M.16.27) (Sulfolobus islandicus): lysZ, [LysW]-aminoadipate/[LysW]-glutamate kinase (C3MZY8; by sequence model)
- Saccharolobus islandicus (strain M.16.4 / Kamchatka #3) (Sulfolobus islandicus): lysZ, [LysW]-aminoadipate/[LysW]-glutamate kinase (C4KJ29; by sequence model)
- Saccharolobus islandicus (strain Y.G.57.14 / Yellowstone #1) (Sulfolobus islandicus): lysZ, [LysW]-aminoadipate/[LysW]-glutamate kinase (C3N871; by sequence model)
- Saccharolobus islandicus (strain Y.N.15.51 / Yellowstone #2) (Sulfolobus islandicus): lysZ, [LysW]-aminoadipate/[LysW]-glutamate kinase (C3NF41; by sequence model)
- Saccharolobus solfataricus (strain ATCC 35092 / DSM 1617 / JCM 11322 / P2) (Sulfolobus solfataricus): lysZ, [LysW]-aminoadipate/[LysW]-glutamate kinase (Q980X0; by sequence model)
- Sulfurisphaera tokodaii (strain DSM 16993 / JCM 10545 / NBRC 100140 / 7) (Sulfolobus tokodaii): lysZ, [LysW]-aminoadipate/[LysW]-glutamate kinase (Q976J6; by sequence model)

Literature: PMID:25392000, PMID:23434852, PMID:27566549, PMID:19620981
